Pathway figure: Schematic representation of the glucosylceramide-induced signaling cascade of the DN process
Paper: Kidney glycosphingolipids are elevated early in diabetic nephropathy and mediate hypertrophy of mesangial cells. Marimuthu Subathra, et al. Am J Physiol Renal Physiol. 2015 Aug 1;309(3):F204-F215. PMC4525094, F8

Caption: Schematic representation of the glucosylceramide-induced signaling cascade of the DN process. Excessive glucose enhances GSL production by increasing the availability of substrate ceramide and UDP-glucose. GSLs activate signaling through Smad3 and downregulate pPTEN phosphorylation, which increases Akt phosphorylation, leading to hypertrophy and ECM accumulation in diabetic mesangial cells. Inhibition of GSL by C10 improves the pathology by reversing the signaling pathway.
